# Phosphoribosyl-AMP
KEGG compound C02741
Also called: N1-(5-Phospho-D-ribosyl)-AMP; 1-(5-Phosphoribosyl)-AMP; 1-(5-Phospho-beta-D-ribosyl)-AMP

Properties:
Formula: C15H23N5O14P2
Exact mass: 559.0717
Mol weight: 559.32

Reactions:
1-(5-Phospho-D-ribosyl)-ATP + H2O <=> Phosphoribosyl-AMP + Diphosphate (R04035, EC 3.6.1.31)
Phosphoribosyl-AMP + H2O <=> 5-(5-Phospho-D-ribosylaminoformimino)-1-(5-phosphoribosyl)-imidazole-4-carboxamide (R04037, EC 3.5.4.19)

Pathways:
Histidine metabolism (map00340)
Metabolic pathways (map01100)
Biosynthesis of secondary metabolites (map01110)
Biosynthesis of amino acids (map01230)

Modules:
Histidine biosynthesis, PRPP => histidine (M00026)

Cross-references:
PubChem: 5701
ChEBI: 18374
